Pathway figure: Lysine catabolism via saccharopine is the prominent pathway
Paper: Lysine, Lysine-Rich, Serine, and Serine-Rich Proteins: Link Between Metabolism, Development, and Abiotic Stress Tolerance and the Role of ncRNAs in Their Regulation. P. B. Kavi Kishor, et al. Front Plant Sci. 2020;11:546213. PMC7744598, F2

Caption: Lysine catabolism via saccharopine is the prominent pathway. Broken line indicates that through several reactions, glutaryl Co-A is converted to TCA cycle intermediate acetyl coenzyme A for energy generation.
